Protein: MRE11 (MRE11 double strand break repair nuclease)
Species: Homo sapiens
Database: PhosphoSitePlus regulatory sites
Protein type: Cell cycle regulation; DNA repair, damage; DNA-binding; Deoxyribonuclease
UniProt: P49959

Modified sites with a known effect (34):
- S264 phosphorylation: EQQLFYIsQPGSSVV | function: molecular association, regulation | other binding: DNA (disrupted) | PMID 19709933
- T329 phosphorylation: NPDNPKVtQAIQSFC | domain Mre11_DNA_bind | function: molecular association, regulation | other binding: DNA (disrupted) | PMID 19709933
- K339 ubiquitylation: IQSFCLEkIEEMLEN | domain Mre11_DNA_bind | function: activity, induced; ubiquitination | process: DNA repair, induced | note: MRE11A promotes its exonuclease activity | PMID 36563124
- S382 phosphorylation: PFSVLRFsQKFVDRV | domain Mre11_DNA_bind | function: molecular association, regulation | other binding: DNA (disrupted) | PMID 19709933
- K480 ubiquitylation: LVKYQLEkTQRFLKE | function: activity, induced; ubiquitination | process: DNA repair, induced | note: MRE11A promotes its exonuclease activity | PMID 36563124
- T481 phosphorylation: VKYQLEKtQRFLKER | function: molecular association, regulation | other binding: DNA (disrupted) | PMID 19709933
- S531 phosphorylation: TRARALRsQSEESAS | function: molecular association, regulation | other binding: DNA (disrupted) | PMID 19709933
- S558 phosphorylation: AEQMANDsDDSISAA | function: protein stabilization; molecular association, regulation | protein binding: PIH1D1 (induced) | PMID 28436950
- S561 phosphorylation: MANDSDDsISAATNK | function: protein stabilization; molecular association, regulation | protein binding: PIH1D1 (induced) | PMID 28436950
- R570 dimethylation: SAATNKGrGRGRGRR | process: DNA repair, altered | PMID 15741314
- R570 methylation: SAATNKGrGRGRGRR | function: intracellular localization | note: localizes in nucleus and associates with nuclear bodies and sites of DNA damage | PMID 15970667
- R572 methylation: ATNKGRGrGRGRRGG | function: intracellular localization | note: localizes in nucleus and associates with nuclear bodies and sites of DNA damage | PMID 15970667
- R572 dimethylation: ATNKGRGrGRGRRGG | process: DNA repair, altered | PMID 15741314
- R574 methylation: NKGRGRGrGRRGGRG | function: intracellular localization | note: localizes in nucleus and associates with nuclear bodies and sites of DNA damage | PMID 15970667
- R574 dimethylation: NKGRGRGrGRRGGRG | process: DNA repair, altered | PMID 15741314
- R576 dimethylation: GRGRGRGrRGGRGQN | process: DNA repair, altered | PMID 15741314
- R576 methylation: GRGRGRGrRGGRGQN | function: intracellular localization | note: localizes in nucleus and associates with nuclear bodies and sites of DNA damage | PMID 15970667
- R577 methylation: RGRGRGRrGGRGQNS | function: intracellular localization | note: localizes in nucleus and associates with nuclear bodies and sites of DNA damage | PMID 15970667
- R577 dimethylation: RGRGRGRrGGRGQNS | process: DNA repair, altered | PMID 15741314
- R580 dimethylation: GRGRRGGrGQNSASR | process: DNA repair, altered | PMID 15741314
- R580 methylation: GRGRRGGrGQNSASR | function: intracellular localization | note: localizes in nucleus and associates with nuclear bodies and sites of DNA damage | PMID 15970667
- R587 dimethylation: RGQNSASrGGSQRGR | process: DNA repair, altered | PMID 15741314
- R587 methylation: RGQNSASrGGSQRGR | function: intracellular localization | note: localizes in nucleus and associates with nuclear bodies and sites of DNA damage | PMID 15970667
- S590 phosphorylation: NSASRGGsQRGRADT | function: molecular association, regulation | other binding: DNA (disrupted) | PMID 19709933
- R592 dimethylation: ASRGGSQrGRADTGL | process: DNA repair, altered | PMID 15741314
- R592 methylation: ASRGGSQrGRADTGL | function: intracellular localization | note: localizes in nucleus and associates with nuclear bodies and sites of DNA damage | PMID 15970667
- R594 dimethylation: RGGSQRGrADTGLET | process: DNA repair, altered | PMID 15741314
- R594 methylation: RGGSQRGrADTGLET | function: intracellular localization | note: localizes in nucleus and associates with nuclear bodies and sites of DNA damage | PMID 15970667
- T597 phosphorylation: SQRGRADtGLETSTR | function: protein degradation | PMID 28967905
- S649 phosphorylation: EVIEVDEsDVEEDIF | process: cell cycle regulation; DNA repair, inhibited | PMID 28512243
- S676 phosphorylation: TSSSKIMsQSQVSKG | function: molecular association, regulation | process: DNA repair, induced; chromatin organization, altered | other binding: DNA (disrupted) | PMID 19709933; 26240375
- S678 phosphorylation: SSKIMSQsQVSKGVD | function: protein degradation; molecular association, regulation | process: DNA repair, induced; chromatin organization, altered | protein binding: C1QBP (disrupted); NBS1 (induced) | other binding: DNA (induced); DNA (disrupted) | PMID 19709933; 26240375; 31353207
- S688 phosphorylation: SKGVDFEsSEDDDDD | function: protein stabilization; molecular association, regulation | process: cell cycle regulation; DNA repair, inhibited | protein binding: PIH1D1 (induced) | PMID 28436950; 28512243
- S689 phosphorylation: KGVDFESsEDDDDDP | function: protein stabilization; molecular association, regulation | protein binding: PIH1D1 (induced) | PMID 28436950
